Candidate Homo sapiens genes, from OCR of the figure and alias matching: FOS, JUND, FOSL1, XRN1, PI3, FOSB, NBPF10, JUNB, TFAP2A, FOSL2, JUN

Caption: A schematic of flowering regulatory networks in Chrysanthemum morifolium. Arrows indicate activation. Bars indicate repression. All homologs of the regulators involved in the photoperiod pathway are listed in Additional file . Numbers represent the members of the corresponding genes identified in the chrysanthemum transcriptome
Paper: Whole-transcriptome analysis of differentially expressed genes in the ray florets and disc florets of Chrysanthemum morifolium. Hua Liu, et al. BMC Genomics. 2016;17:398. PMC4881213, Fig. 5
Pathway figure: Schematic of flowering regulatory networks in Chrysanthemum morifolium
